Reaction: beta-L-rhamnose + a non rhamnosylated rhamnosyl acceptor = alpha-L-rhamnoside + H2O
Not balanced or not checked.
Compounds:
- beta-L-rhamnose (MNXM5074; chebi:27586), C6H12O5, charge 0, SMILES C[C@@H]1O[C@H](O)[C@H](O)[C@H](O)[C@H]1O
- a non rhamnosylated rhamnosyl acceptor (MNXM8945; metacycM:Non-Rhamonsylated-Rhamnosyl-Acceptors), H4O*, charge 0, SMILES [H]O[*]([H])([H])[H]
- alpha-L-rhamnoside (MNXM735758; chebi:27848), C6H11O5*, charge 0, SMILES [*]O[C@@H]1O[C@@H](C)[C@H](O)[C@@H](O)[C@H]1O
- H2O (WATER; mnx:WATER), H2O, charge 0, SMILES [H]O[H]

The same reaction in each source database:
- MetaCyc: an alpha L-rhamnoside + H2O => beta-L-rhamnopyranose + a non rhamnosylated rhamnosyl acceptor

Names: alpha-L-rhamnosidase
EC numbers: 3.2.1.40 (alpha-L-rhamnosidase)
Source identifiers: MetaCyc 3.2.1.40-RXN
MetaNetX MNXR115375
